Exchange in Escherichia coli B str. REL606
Subsystem of iECB_1328, a genome-scale metabolic model of Escherichia coli B str. REL606. It holds 5 reactions and 5 genes.

- O-Acetyl-L-serine + Thiosulfate => Acetate + S-Sulfo-L-cysteine in the cytosol. O-acetyl-L-serine sulfhydrylase (EC 2.5.1.47), encoded by cysM.
- 2-Hydroxyhepta-2-4-dienedioate <=> 2-Oxohept-3-ene-1,7-dioate in the cytosol. 2-hydroxyhepta-2,4-diene-1,7-dioate isomerase, encoded by hpaG.
- Agmatine [periplasm] + Putrescine [cytosol] <=> Agmatine [cytosol] + Putrescine [periplasm]. Agmatine/putrescine antiporter (periplasm), encoded by pheP.
- 2 Reduced glutathione + Hydrogen peroxide => Oxidized glutathione + 2 H2O in the cytosol. Glutathione peridoxase (EC 1.11.1.9), encoded by btuE.
- 2 GTP => Cyclic diguanosine monophosphate + 2 Diphosphate in the cytosol. Diguanylate cyclase, encoded by ydeZ.